lonafarnib
Homo sapiens, Comparative Toxicogenomics Database, MeSH C115354

Lonafarnib results in increased cleavage of protein:
- CASP9 (PMID 16118318)

Lonafarnib results in decreased farnesylation of protein:
- LMNA (PMID 16996129)

Lonafarnib results in decreased activity of protein:
- RHEB (PMID 20554106)

Interactions in context:
- [Bortezomib co-treated with lonafarnib] results in decreased expression of AKT1 protein (PMID 16118318)
- [Bortezomib co-treated with lonafarnib] results in decreased expression of AKT1 protein modified form (PMID 16118318)
- lonafarnib inhibits the reaction [TNF protein results in increased expression of BCL2 protein] (PMID 15090542)
- lonafarnib promotes the reaction [Bortezomib results in increased cleavage of BCL2 protein modified form] (PMID 16118318)
- lonafarnib inhibits the reaction [TNF protein results in increased expression of BCL2A1 protein] (PMID 15090542)
- lonafarnib promotes the reaction [Bortezomib results in increased cleavage of BCL2L1 protein] (PMID 16118318)
- lonafarnib inhibits the reaction [TNF protein results in increased expression of BIRC2 protein] (PMID 15090542)
- lonafarnib inhibits the reaction [TNF protein results in increased expression of BIRC3 protein] (PMID 15090542)
- lonafarnib inhibits the reaction [TNF protein results in increased expression of BIRC5 protein] (PMID 15090542)
- [lonafarnib co-treated with Bortezomib] results in increased cleavage of CASP3 protein (PMID 16118318)
- [lonafarnib co-treated with Bortezomib] results in increased cleavage of CASP8 protein (PMID 16118318)
- [lonafarnib co-treated with Bortezomib] results in increased cleavage of CASP9 protein (PMID 16118318)
- lonafarnib inhibits the reaction [TNF protein results in increased expression of CCND1 protein] (PMID 15090542)
- lonafarnib inhibits the reaction [TNF protein results in increased expression of CFLAR protein] (PMID 15090542)
- [Bortezomib co-treated with lonafarnib] results in decreased expression of GSK3A protein modified form (PMID 16118318)
- [Bortezomib co-treated with lonafarnib] results in decreased expression of GSK3B protein modified form (PMID 16118318)
- lonafarnib inhibits the reaction [TNF protein results in increased activity of HRAS protein] (PMID 15090542)
- lonafarnib inhibits the reaction [TNF protein results in increased expression of MMP9 protein] (PMID 15090542)
- lonafarnib inhibits the reaction [Hydrogen Peroxide results in increased activity of NFKB1 protein] (PMID 15090542)
- lonafarnib inhibits the reaction [Okadaic Acid results in increased activity of NFKB1 protein] (PMID 15090542)
- lonafarnib inhibits the reaction [Tetradecanoylphorbol Acetate results in increased activity of NFKB1 protein] (PMID 15090542)
- lonafarnib inhibits the reaction [TNF protein results in increased activity of NFKB1 protein] (PMID 15090542)
- lonafarnib inhibits the reaction [TNF protein results in increased phosphorylation of and results in increased degradation of NFKBIA protein] (PMID 15090542)
- lonafarnib inhibits the reaction [TNF protein results in increased expression of PTGS2 protein] (PMID 15090542)
- lonafarnib inhibits the reaction [Hydrogen Peroxide results in increased activity of RELA protein] (PMID 15090542)
- lonafarnib inhibits the reaction [Okadaic Acid results in increased activity of RELA protein] (PMID 15090542)
- lonafarnib inhibits the reaction [Tetradecanoylphorbol Acetate results in increased activity of RELA protein] (PMID 15090542)
- lonafarnib inhibits the reaction [TNF protein affects the localization of RELA protein] (PMID 15090542)
- lonafarnib inhibits the reaction [TNF protein results in increased activity of RELA protein] (PMID 15090542)
- [lonafarnib results in decreased activity of RHEB protein] which results in increased susceptibility to Cisplatin (PMID 20554106)
- lonafarnib inhibits the reaction [TNF protein results in increased expression of TRAF1 protein] (PMID 15090542)
- lonafarnib inhibits the reaction [TNF protein results in increased expression of XIAP protein] (PMID 15090542)

Effects on cell and tissue processes:
- lonafarnib affects apoptotic process, in Blood, Cell Line, Tumor (PMID 16118318)
- [lonafarnib co-treated with Bortezomib] results in increased apoptotic process, in Blood, Cell Line, Tumor (PMID 16118318)
- [lonafarnib co-treated with Bortezomib] results in increased apoptotic process, in Bone Marrow (PMID 16118318)
- lonafarnib affects cell population proliferation, in Blood, Cell Line, Tumor (PMID 16118318)
- [lonafarnib co-treated with Bortezomib] results in decreased cell population proliferation, in Blood, Cell Line, Tumor (PMID 16118318)
- lonafarnib promotes the reaction [Bortezomib results in decreased cell population proliferation], in Blood, Cell Line, Tumor (PMID 16118318)
